A mathematical model

Compartments: Compartment (size 1)

Rules and equations
- L = {1 if time < 2; otherwise 0.95}
- L_se = L - L_ce
- P = alpha * (L_se - ModelValue_1)
- v_ce = b * (P - P_0) / (P + a)
- d(L_ce)/dt = v_ce

Parameters
L_ce = 0.7; alpha = 1449.03; a = 37.24; b = 0.325; P_0 = 144.9; ModelValue_1 (Initial for L_se) = 0.3

Initial assignments
- ModelValue_1 = L_se

This is Holmes2006 - Hill's model of muscle contraction (BioModels BIOMD0000000677).

Publication: PMID 16709736
Annotated as: GO:0006936

Holmes2006 - Hill's model of muscle contraction
This model is described in the article:
Teaching from classic papers: Hill's model of muscle contraction.
Holmes JW.
Adv Physiol Educ 2006 Jun; 30(2): 67-72
Abstract:
A. V. Hill's 1938 paper "The heat of shortening and the dynamic constants of muscle" is an enduring classic, presenting detailed methods, meticulous experiments, and the model of muscle contraction that now bears Hill's name. Pairing a simulation based on Hill's model with a reading of his paper allows students to follow his thought process to discover key principles of muscle physiology and gain insight into how to develop quantitative models of physiological processes. In this article, the experience of the author using this approach in a graduate biomedical engineering course is outlined, along with suggestions for adapting this approach to other audiences.